capsule polysaccharide biosynthesis locus of Bacteroides fragilis (PUL0498)
============================================================

Experimentally studied polysaccharide utilization locus (dbCAN-PUL).
Substrate: capsule polysaccharide
Direction: biosynthesis
Organism: Bacteroides fragilis
Genome: NC_016776.1, 3287955-3312742
Loci: BF638R_2800-BF638R_2826
Evidence: sequence homology analysis, microscopy
PMID: 20829291
CAZyme families: GT2,GT4,GT11,GT4,GT4,GT4,GT26
Paper: Twenty-eight divergent polysaccharide loci specifying within- and amongst-strain capsule diversity in three strains of Bacteroides fragilis. 20829291, Microbiology (Reading). 2010 Nov;156(Pt 11):3255-3269. doi: 10.1099/mic.0.042978-0. Epub 2010 Sep 9.

Comparison of the complete genome sequence of Bacteroides fragilis 638R, originally isolated in the USA, was made with two previously sequenced strains isolated in the UK (NCTC 9343) and Japan (YCH46). The presence of 10 loci containing genes associated with polysaccharide (PS) biosynthesis, each including a putative Wzx flippase and Wzy polymerase, was confirmed in all three strains, despite a lack of cross-reactivity between NCTC 9343 and 638R surface PS-specific antibodies by immunolabelling and microscopy. Genomic comparisons revealed an exceptional level of PS biosynthesis locus diversity. Of the 10 divergent PS-associated loci apparent in each strain, none is similar between NCTC 9343 and 638R. YCH46 shares one locus with NCTC 9343, confirmed by mAb labelling, and a second different locus with 638R, making a total of 28 divergent PS biosynthesis loci amongst the three strains. The lack of expression of the phase-variable large capsule (LC) in strain 638R, observed in NCTC 9343, is likely to be due to a point mutation that generates a stop codon within a putative initiating glycosyltransferase, necessary for the expression of the LC in NCTC 9343. Other major sequence differences were observed to arise from different numbers and variety of inserted extra-chromosomal elements, in particular prophages. Extensive horizontal gene transfer has occurred within these strains, despite the presence of a significant number of divergent DNA restriction and modification systems that act to prevent acquisition of foreign DNA. The level of amongst-strain diversity in PS biosynthesis loci is unprecedented.

Genes in order:

BF638R_RS13395, 1-1536 (+)
BF638R_RS13400, 1533-2288 (+)
BF638R_RS13405, 2292-3392 (+)
BF638R_RS13410, 3404-4402 (+): CAZyme, GT2 + GT2_Glycos_transf_2
BF638R_RS24780, 4444-4875 (+): transporter, TC 9.B.97.1.10
BF638R_RS24785, 4760-5470 (+)
BF638R_RS13420, 5467-6297 (+)
BF638R_RS13425, 6290-7252 (+)
BF638R_RS13430, 7268-8503 (+)
BF638R_RS13435, 8509-9774 (+): CAZyme, GT4
BF638R_RS13445, 10352-11212 (+)
BF638R_RS13450, 11431-12132 (+): CAZyme, GT11
BF638R_RS13455, 12139-13257 (+): CAZyme, GT4
BF638R_RS13460, 13263-14351 (+): CAZyme, GT4
BF638R_RS13465, 14365-15438 (+): CAZyme, GT4
BF638R_RS13470, 15608-16327 (+): CAZyme, GT26
BF638R_RS13475, 16373-17041 (+)
BF638R_RS13480, 17047-18288 (+)
BF638R_RS13485, 18314-19600 (+)
BF638R_RS13490, 19640-20215 (+)
BF638R_RS13495 (gldL), 20322-20834 (+)
BF638R_RS13500, 20846-22162 (+): transporter, TC 9.A.25.1.1
BF638R_RS13505, 22170-23267 (+)
BF638R_RS13510, 23295-23723 (+)
BF638R_RS13515, 23739-24788 (+)